Glycogen degradation in Yersinia pseudotuberculosis serotype O:3 (strain YPIII)

Class: Glycan degradation

Member: Glycogen debranching enzyme, gene glgX (YPK_0148), UniProt B1JHX8, EC 3.2.1.196
  Hydrolysis of (1->6)-alpha-D-glucosidic linkages to branches with degrees of polymerization of three or four glucose residues in limit dextrin.
  Function: Removes maltotriose and maltotetraose chains that are attached by 1,6-alpha-linkage to the limit dextrin main chain, generating a debranched limit dextrin.
  Evidence for the pathway: by sequence model
